XMP biosynthesis via salvage pathway in Streptococcus pyogenes serotype M28 (strain MGAS6180)

Class: Purine metabolism

Sub-pathway: XMP from xanthine
Step 1 of 1: Xanthine phosphoribosyltransferase, gene xpt (M28_Spy0832), UniProt Q48TL5, EC 2.4.2.22
  XMP + diphosphate = xanthine + 5-phospho-alpha-D-ribose 1-diphosphate [RHEA:10800]
  Location: Cytoplasm
  Function: Converts the preformed base xanthine, a product of nucleic acid breakdown, to xanthosine 5'-monophosphate (XMP), so it can be reused for RNA or DNA synthesis.
  Evidence for the pathway: by sequence model
